# Dinoterb
KEGG compound C18671

## Properties
  Formula: C10H12N2O5
  Exact mass: 240.0746
  Mol weight: 240.21

## Classification
  Pesticides > Pesticides > Herbicides > Nitrophenol herbicides

## Cross-references
  CAS: 1420-07-1
  PubChem: 124489345
  ChEBI: 81883
